MNXR169433: reaction in the MetaNetX namespace

Reaction: reduced [NADPH--hemoprotein reductase] + (4Z,7Z,10Z,13Z,16Z,19Z)-docosahexaenoate + O2 = oxidized [NADPH--hemoprotein reductase] + 21-hydroxy-(4Z,7Z,10Z,13Z,16Z,19Z)-docosahexaenoate + H2O
Not balanced or not checked.
Compounds:
- reduced [NADPH--hemoprotein reductase] (MNXM1090405; rheaG:11964)
- (4Z,7Z,10Z,13Z,16Z,19Z)-docosahexaenoate (MNXM7161; chebi:77016), C22H31O2, charge -1, SMILES CC/C=C\C/C=C\C/C=C\C/C=C\C/C=C\C/C=C\CCC(=O)[O-]
- O2 (MNXM735438; chebi:15379), O2, charge 0, SMILES O=O
- oxidized [NADPH--hemoprotein reductase] (MNXM1090406; rheaG:11965)
- 21-hydroxy-(4Z,7Z,10Z,13Z,16Z,19Z)-docosahexaenoate (MNXM35542; chebi:132025), C22H31O3, charge -1, SMILES CC(O)/C=C\C/C=C\C/C=C\C/C=C\C/C=C\C/C=C\CCC(=O)[O-]
- H2O (WATER; mnx:WATER), H2O, charge 0, SMILES [H]O[H]

The same reaction in each source database:
- Rhea 50088: (4Z,7Z,10Z,13Z,16Z,19Z)-docosahexaenoate + reduced [NADPH--hemoprotein reductase] + O2 = 21-hydroxy-(4Z,7Z,10Z,13Z,16Z,19Z)-docosahexaenoate + oxidized [NADPH--hemoprotein reductase] + H2O + H(+)
